Tetrachloroethene (anaerobic) degradation pathway (EAWAG Biocatalysis/Biodegradation Database)

Tetrachloroethene, also known industrially as perchloroethylene (PCE), is a good solvent used to clean machinery, electronic parts, and clothing. It and trichloroethene (TCE) are suspected carcinogens and some of the most abundant environmental pollutants of groundwater in the United States. In some groundwater, they undergo reductive dechlorination catalyzed by anaerobic bacteria that yields vinyl chloride, a potent human carcinogen. Removal by dumping or air stripping is now largely disallowed and this has focused efforts on biological methods of PCE and TCE remediation in soil and water. Aerobic TCE biodegradation pathways are found in the EAWAG-BBD.
Anaerobic pathways are less well-understood. Only the first enzyme in this pathway has been isolated; in Dehalospirillum multivorans it also catalyzes the reductive dehalogenation of trichloroethene to cis-1,2-dichloroethene (Neumann et al., 1996). Other organisms implicated in anerobic PCE biodegradation include Sporomusa ovata (Terzenbach & Blaut, 1994), and Dehalobacter restrictus TEA (Wild et al., 1996). Most organisms studied convert trichloroethene to cis-1,2-dichloroethene (DCE); Dehalococcoides ethenogenes 195 is reported to also produce the trans isomer. TCE can be reductively dehalogenated (through both cis and trans DCE) by the CO dehydrogenase from Methanosarcina thermophila (Jablonski & Ferry, 1992). All reactions in Dehalococcoides ethenogenes 195, as well as the name of this organism, are proposed (Maymo-Gatell et al., 1997).
Organisms known to start this pathway: Dehalobacter restrictus; Dehalococcoides ethenogenes 195; Dehalospirillum multivorans; Desulfitobacterium sp. PCE-S; Methanosarcina thermophila; Sporomusa ovata.

Reactions in order from the starting compound:
1. Tetrachloroethene + 2H+ + 2e- => 1,1,2-Trichloroethylene + HCl; catalysed by tetrachloroethene reductive dehalogenase (EC 1.97.1.8); rule bt0029: organoHalide to RH; reference: Neumann A, Wohlfarth G, Diekert G. J Biol Chem (1996) 271(28): 16515-9.
2. 1,1,2-Trichloroethylene + 2H+ + 2e- => cis-1,2-Dichloroethene + HCl; catalysed by tetrachloroethene reductive dehalogenase (EC 1.97.1.8); rule bt0029: organoHalide to RH; reference: Maymo-Gatell X, Chien Y, Gossett JM, Zinder SH. Science (1997) 276(5318): 1568-71.
3. 1,1,2-Trichloroethylene + 6H+ + 6e- => Ethylene + 3HCl; catalysed by tetrachloroethene reductive dehalogenase (EC 1.97.1.8); rule bt0029: organoHalide to RH; rule bt0029: organoHalide to RH; rule bt0029: organoHalide to RH; reference: Magnuson JK, Stern RV, Gossett JM, Zinder SH, Burris DR. Appl Environ Microbiol (1998) 64(4): 1270-5.
4. 1,1,2-Trichloroethylene + 2H+ + 2e- => trans-1,2-Dichloroethene + HCl; catalysed by tetrachloroethene reductive dehalogenase (EC 1.97.1.8); rule bt0029: organoHalide to RH; reference: Maymo-Gatell X, Chien Y, Gossett JM, Zinder SH. Science (1997) 276(5318): 1568-71.
5. cis-1,2-Dichloroethene + 2H+ + 2e- => Vinyl chloride + HCl; catalysed by 1,2-dichloroethene reductive dehalogenase (EC 1.97.1.-); rule bt0029: organoHalide to RH; reference: Maymo-Gatell X, Chien Y, Gossett JM, Zinder SH. Science (1997) 276(5318): 1568-71.
6. trans-1,2-Dichloroethene + 2H+ + 2e- => Vinyl chloride + HCl; catalysed by 1,2-dichloroethene reductive dehalogenase (EC 1.97.1.-); rule bt0029: organoHalide to RH; reference: Maymo-Gatell X, Chien Y, Gossett JM, Zinder SH. Science (1997) 276(5318): 1568-71.
7. Vinyl chloride + 2H+ + 2e- => Ethylene + HCl; catalysed by vinyl chloride reductive dehalogenase (EC 1.97.1.-); rule bt0029: organoHalide to RH; reference: Maymo-Gatell X, Chien Y, Gossett JM, Zinder SH. Science (1997) 276(5318): 1568-71.

Text map:
                Tetrachloroethene (PCE)
         Dehalococcoides ethenogenes 195
           Dehalospirillum multivorans
                Sporomusa ovata
            Dehalobacter restrictus TEA
           Desulfitobacterium sp. PCE-S
                        |
                        | tetrachloroethene
                        | reductive dehalogenase
                        |
                        v
    +----------------- TCE --------------------------+
    |        only D. ethenogenes 195                 |
    |                   |                            |
    | trichloroethene   | trichloroethene            |
    | reductive         | reductive                  |
    | dehalogenase      | dehalogenase               |
    |                   |                            |
    |                   |                            |
    v                   v                            |
cis-1,2-Di-       [trans-1,2-Di-                     |
chloroethene      chloroethene]                      |
    |                   |                            |
    |                   |                            |
    | dichloroethene    | dichloroethene             | trichloroethene
    | reductive         | reductive                  | reductive
    | dehalogenase      | dehalogenase               | dehalogenase
    |                   |                            |
    |                   |                            |
    |                   v                            |
    +----> Vinyl chloride                            |
                 |                                   |
                 | vinyl chloride                    |
                 | reductive dehalogenase            |
                 |                                   |
                 v                                   |
              Ethylene <-----------------------------+
                 |
                 |
                 v
              to the
         Acetylene Pathway